MNXR201776: reaction in the MetaNetX namespace

Reaction: 1-hydroxy-6-methoxyphenazine + O2 + NADPH = 1-hydroxy-6-methoxyphenazine N(10)-oxide + NADP(+) + H2O
Mass and charge balanced.

The same reaction in each source database:
- Rhea 72655: 1-hydroxy-6-methoxyphenazine + NADPH + O2 = 1-hydroxy-6-methoxyphenazine N(10)-oxide + NADP(+) + H2O
